catechol degradation III (ortho-cleavage pathway)

Source: MetaCyc pathway diagram

Processes:
1. catechol + O2 => 2 H+ + cis,cis-muconate
   catalysed by: CatA; SalD
2. cis,cis-muconate + H+ => (+)-muconolactone
   catalysed by: SalC; CatB; chloromuconate cycloisomerase
3. (+)-muconolactone => (4,5-dihydro-5-oxofuran-2-yl)-acetate
   catalysed by: CatC
4. H2O + (4,5-dihydro-5-oxofuran-2-yl)-acetate => 3-oxoadipate + H+
   catalysed by: PcaD
5. 3-oxoadipate + succinyl-CoA => succinate + 3-oxoadipyl-CoA
   catalysed by: β-ketoadipate:succinyl CoA transferase (PcaI, PcaJ)
6. acetyl-CoA + succinyl-CoA => coenzyme A + 3-oxoadipyl-CoA
   catalysed by: PcaF (inhibited by 2-hydroxy-3-oxoadipate, Cu2+, 5-chloro-4-oxopentanoate, 2-chloro-3-oxoadipate, hydrogen cyanide, Zn2+); PaaJ; PcaF

Identifier: PWY-5417
